Kinetic measurements of one enzymatic reaction
Sus scrofa: carboxylesterase (EC 3.1.1.1), Q29550. Source: Nucleoside ester prodrug substrate specificity of liver carboxylesterase (PMID 16223870).
  - forward direction; tissue liver; pH 7.4, 37 °C; Vmax 4e-06 ± 1.667e-07 mol s^-1 g^-1, kcat/Km(3'-L-Isoleucyl-gemcitabine) 88.33 M^-1 s^-1, concentration(3'-L-Isoleucyl-gemcitabine) 7.8e-05 to 0.005 M, Km(3'-L-Isoleucyl-gemcitabine) 0.00094 ± 8e-05 M, kcat 0.08333 ± 0.001667 s^-1, concentration(unknown compound) 0.00275 mg/ml

Reaction: H2O + 3'-L-Isoleucyl-gemcitabine <-> L-Isoleucine + Gemcitabine (SABIO-RK)